Slc9a8 (MGI:MGI:1924281)
GO-CAM causal activity model. Organism: Mus musculus.

Annotated activities:
- Slc9a8 acts causally upstream of or within regulation of intracellular pH [PMID 15522866]
- Slc9a8 acts causally upstream of or within potassium ion transport [PMID 15522866]
- Slc9a8 acts causally upstream of or within sodium ion transport [PMID 15522866]
- Slc9a8 has potassium:proton antiporter activity [PMID 15522866]
- Slc9a8 has sodium:proton antiporter activity [PMID 15522866]
Other statements:
- Slc9a8 (located in Golgi apparatus) [PMID 15522866]